TCIM
Organism: Homo sapiens
Identifier: Q9NR00
Protein name: Transcriptional and immune response regulator

Regulation collected from pathway and interaction resources:
- Signalling regulators without a cited paper, each activates TCIM: RET, TP53 [Wang]
- Signalling regulators without a cited paper, each inhibits TCIM: TERT [Wang]
- E2F4 (Transcription factor E2F4) regulates transcription of TCIM [HTRIdb; PMID 17531812]

Intercellular roles and location: intracellular